Organism: Homo sapiens

Regulation collected from pathway and interaction resources:
1. FOXP3 (Forkhead box protein P3) regulates transcription of [this gene product] [HTRIdb; PMID 20554955]

Intercellular roles and location: intracellular

Target: MRPL40
Identifier: Q9NQ50
Protein name: Large ribosomal subunit protein mL40